Pathway: ectoine biosynthesis
Organism: Thermobifida fusca (strain YX)

Class: Amine and polyamine biosynthesis

Sub-pathway: L-ectoine from L-aspartate 4-semialdehyde
Step 3 of 3: L-ectoine synthase, gene ectC (Tfu_0302), UniProt Q47T77, EC 4.2.1.108
  (2S)-4-acetamido-2-aminobutanoate = L-ectoine + H2O [RHEA:17281]
  Evidence for the pathway: by sequence model
